# C1y-C1y:O2x+*-*+O2x:C1y+O1a-C1y+O1a; O1a-O2x:*-C1y:C1c-C1y; O2x-O1a:C1y-*:C1y-C1y
KEGG reaction class RC00715 (atom-type changes at the reaction centre, the different atoms and the matched atoms)

Substrate-product pairs:
- L-Rhamnose / L-Rhamnofuranose

Reactions:
- L-Rhamnose <=> L-Rhamnofuranose (R02438)

Pathways:
- Fructose and mannose metabolism (rn00051)
- Metabolic pathways (rn01100)
- Microbial metabolism in diverse environments (rn01120)
